FDFT1, farnesyl-diphosphate farnesyltransferase 1 (Homo sapiens)
============================================================

Lipid-related gene in the LIPID MAPS Proteome Database (LMP001645). Gene ID 2222. UniProt Q6IAX1, P37268.

Synonyms: DGPT; ERG9; SQS; SS
Map Location: 8p23.1-p22
EC Number: 2.5.1.21
Summary: This gene encodes a membrane-associated enzyme located at a branch point in the mevalonate pathway. The encoded protein is the first specific enzyme in cholesterol biosynthesis, catalyzing the dimerization of two molecules of farnesyl diphosphate in a two-step reaction to form squalene. [provided by RefSeq, Jul 2008]
Catalytic Activity: 2 farnesyl diphosphate + NAD(P)H = squalene + 2 diphosphate + NAD(P)(+).
Cofactor: Name=Mg(2+); Xref=ChEBI
Pathway: Terpene metabolism; lanosterol biosynthesis; lanosterol from farnesyl diphosphate: step 1/3.
Similarity: Belongs to the phytoene/squalene synthase family.
Subcellular Location: Endoplasmic reticulum membrane; Multi-pass membrane protein.
Subunit: Monomer.
Reactome pathways: Activation of gene expression by SREBF (SREBP)
GO function: farnesyl-diphosphate farnesyltransferase activity (TAS); oxidoreductase activity (IEA); squalene synthase activity (IEA)
GO process: cellular lipid metabolic process (TAS); cholesterol biosynthetic process (TAS); isoprenoid biosynthetic process (IEA); small molecule metabolic process (TAS); steroid biosynthetic process (TAS)
GO component: endoplasmic reticulum (IDA); endoplasmic reticulum membrane (TAS); integral component of membrane (TAS)
Domains: Farnesyl-diphosphate farnesyltransferase; Isoprenoid synthase domain; Squalene/phytoene synthase; Squalene/phytoene synthase, conserved site